# ERCC1 mutation
KEGG variant 2067v1, Homo sapiens
Type: Loss of function
Gene: ERCC1  DNA excision repair protein ERCC-1 isoform 2

Variations:
- mutations; OmimVar: 126380

Networks:
- Nucleotide excision repair (nt06502)
- Interstrand crosslink repair (nt06508)

Diseases:
- Cerebro-oculo-facio-skeletal syndrome (H02570)

References:
- Jaspers NG et al. First reported patient with human ERCC1 deficiency has cerebro-oculo-facio-skeletal syndrome with a mild defect in nucleotide excision repair and severe developmental failure. Am J Hum Genet 80:457-66 (2007) doi:10.1086/512486
